MNXR118935: enoyl-CoA hydratase 2

Reaction: 2-trans, 5-cis, 7-trans-tetradecatrienoyl-CoA + H2O = (3R)-hydroxy- 5-cis, 7-trans-tetradecadienoyl-CoA
Mass and charge balanced.
Compounds:
- 2-trans, 5-cis, 7-trans-tetradecatrienoyl-CoA (MNXM147743; metacycM:CPD-15685), C35H52N7O17P3S, charge -4, SMILES CCCCCC/C=C/C=C\C/C=C/C(=O)SCCNC(=O)CCNC(=O)[C@H](O)C(C)(C)COP(=O)([O-])OP(=O)([O-])OC[C@H]1O[C@@H](N2C=NC3=C2N=CN=C3N)[C@H](O)[C@@H]1OP(=O)([O-])[O-]
- H2O (WATER; mnx:WATER), H2O, charge 0, SMILES [H]O[H]
- (3R)-hydroxy- 5-cis, 7-trans-tetradecadienoyl-CoA (MNXM147784; metacycM:CPD-15686), C35H54N7O18P3S, charge -4, SMILES CCCCCC/C=C/C=C\C[C@@H](O)CC(=O)SCCNC(=O)CCNC(=O)[C@H](O)C(C)(C)COP(=O)([O-])OP(=O)([O-])OC[C@H]1O[C@@H](N2C=NC3=C2N=CN=C3N)[C@H](O)[C@@H]1OP(=O)([O-])[O-]
EC numbers: 4.2.1.119 (enoyl-CoA hydratase 2)

The same reaction in each source database:
- MetaCyc RXN-14797: (3R)-hydroxy- 5-cis, 7-trans-tetradecadienoyl-CoA <= 2-trans, 5-cis, 7-trans-tetradecatrienoyl-CoA + H2O
- ModelSEED rxn43885: (3R)-hydroxy- 5-cis, 7-trans-tetradecadienoyl-CoA = H2O + 2-trans, 5-cis, 7-trans-tetradecatrienoyl-CoA
